Increased, secretion of LH from anterior pituitary leads to Increased, Steroidogenic acute regulatory protein (StAR)
Key event relationship 2581, AOP-Wiki
Upstream event: Increased, secretion of LH from anterior pituitary
Downstream event: Increased, Steroidogenic acute regulatory protein (StAR)

Taxa (evidence): human (high), rat (moderate), mice (moderate)
Life stages: Adult, reproductively mature (high)
Sex: Female (high), Male (low)

Part of:
- Hypothalamus estrogen receptors activity suppression leading to ovarian cancer via ovarian epithelial cell hyperplasia (AOP 440)

Description:
The activity of StAR protein in theca cells is control by LH (Murayama et al., 2012). Subsequently, StAR protein regulates cholesterol transportation to the mitochondria and therefore, the production of steroid hormones is regulated by StAR protein (Clark and Stocco, 1995).

Weight of evidence:
- Murayama et al. studied the in vitro LH pulse dose in Bovine ovaries and reported LH dose enhances the activity of StAR protein (Murayama et al., 2012).
- Johnson and Bridgham performed in vitro studied in granulosa cells from prehierarchal and preovulatory hen follicles to examine the regulation of steroidogenic acute regulatory protein (StAR) by LH. They reported the treatment with LH rapidly increased StAR mRNA and protein (Johnson and Bridgham, 2001).

Biological plausibility:
In mammalian species (e.g., rat,rabbit, human), LH stimulates the StAR protein to increase the cholesterol transport in to the inner mitochondrial membrane. Cholesterol is the precursor of sex hormones. Therefore, LH regulate the steroidogenic function of theca cells (Murayama et al., 2012; Johnson and Bridgham, 2001; Rekawiecki et al., 2005).

Empirical evidence:
Compound class | Species | Study type | Dose | KER findings | Reference
LH | Bovine ovaries, Human | In vitro | 5-50 ng/ml LH dose | LH increases StAR protein activity | (Murayama et al., 2012)
LH | granulosa cells,Human | In vitro | LH dose | LH increases StAR protein activity | (Johnson and Bridgham, 2001)
LH | Leydig cells, Rat | In vivo | LH dose | LH-induced StAR protein expression | (Martinat et al., 2005)
LH | Bovine luteal cells, Human | In vitro | LH dose | LH increases StAR protein expression | (Rekawiecki et al., 2005)
LH | Leydig cells, Rat | In vivo | LH dose | LH increases StAR protein expression | (Liu et al., 2007)
LH | Leydig cell, Mice | In vivo | LH dose | LH increases five fold StAR protein expression | (Eacker et al., 2008)

Uncertainties and inconsistencies:
No uncertainties and inconsistencies are observed

Known modulating factors:
Not specified

Quantitative understanding:
- Rekawieck et al. conducted the in vitro study on Bovine luteal cells to investigate the effect of LH on steroid acute regulatory protein (StAR). They reported the LH enhances the activity of StAR protein (Rekawiecki et al., 2005).
- Liu et al. investigated the effect of LH on StAR protein using rat as model and reported the positive correlation between Lh and StAR protein (Liu et al., 2007)
- Eacker et al. reported that LH up regulates the StAR protein (around five fold) using mice model (Eacker et al., 2008)

Response-response relationship:
Not specified

Time scale:
Time scale for the response between LH to StAR protein in hours (3-20 h) (Johnson and Bridgham, 2001; Martinat et al., 2005; Rekawiecki et al., 2005).

Feedback loops:
Not specified

Taxonomic applicability:
Adult

References:
Clark, B. J., & Stocco, D. M. (1995). Expression of the steroidogenic acute regulatory (StAR) protein: a novel LH-induced mitochondrial protein required for the acute regulation of steroidogenesis in mouse Leydig tumor cells. Endocr Res, 21(1-2), 243-57. doi:10.3109/07435809509030440.
Eacker, S. M., Agrawal, N., Qian, K., Dichek, H. L., Gong, E. Y., Lee, K., et al. (2008). Hormonal regulation of testicular steroid and cholesterol homeostasis. Mol Endocrinol, 22(3), 623-35.
Johnson, A. L., & Bridgham, J. T. (2001). Regulation of steroidogenic acute regulatory protein and luteinizing hormone receptor messenger ribonucleic acid in hen granulosa cells. Endocrinology, 142(7), 3116-24.
Liu, T., Wimalasena, J., Bowen, R. L., & Atwood, C. S. (2007). Luteinizing hormone receptor mediates neuronal pregnenolone production via up-regulation of steroidogenic acute regulatory protein expression. J Neurochem. , 100(5), 1329-39.
Martinat, N., Crepieux, P., Reiter, E., & Guillou, F. (2005). Extracellular signal-regulated kinases (ERK) 1, 2 are required for luteinizing hormone (LH)-induced steroidogenesis in primary Leydig cells and control steroidogenic acute regulatory (StAR) expression. Reprod Nutr Dev, 45(1), 101-8. doi:10.1051/rnd:2005007.
Murayama, C., Miyazaki, H., Miyamoto, A., & Shimizu, T. (2012). Luteinizing hormone (LH) regulates production of androstenedione and progesterone via control of histone acetylation of StAR and CYP17 promoters in ovarian theca cells. Mol Cell Endocrinol, 350(1), 1-9. doi:S0303-7207(11)00677-0 [pii]10.1016/j.mce.2011.11.014.
Rekawiecki, R., Nowik, M., & Kotwica, J. (2005). Stimulatory effect of LH, PGE2 and progesterone on StAR protein, cytochrome P450 cholesterol side chain cleavage and 3beta hydroxysteroid dehydrogenase gene expression in bovine luteal cells. Prostaglandins Other Lipid Mediat, 78(1-4), 169-84. doi:S1098-8823(05)00080-8 [pii]10.1016/j.prostaglandins.2005.06.009.
Tsang, B. K., Armstrong, D. T., & Whitfield, J. F. (1980). Steroid biosynthesis by isolated human ovarian follicular cells in vitro. J Clin Endocrinol Metab. , 51(6), 1407-11.
Tsuchiya, M., Inoue, K., Matsuda, H., Nakamura, K., Mizutani, T., Miyamoto, K., et al. (2003). Expression of steroidogenic acute regulatory protein (StAR) and LH receptor in MA-10 cells. Life Sciences, 73(22), 2855-2863. doi:https://doi.org/10.1016/S0024-3205(03)00698-2.